Pathway figure: Rho‐mediated cytoskeletal tension determines curvature at nanotopographical sites
Paper: Cellular Responses to Nanoscale Topography Mediated Through the RhoA/ROCK Pathway. Erik N. Schaumann, et al. Small. 2025 Aug 18;21(40). PMC12413853, F2

Caption: Rho‐mediated cytoskeletal tension determines curvature at nanotopographical sites. a) Diagram of RhoA/ROCK pathway related to curvature sensing without topographical stimuli. Boxes indicate biological endpoints tested. b) Scheme of how actin cytoskeleton in cells reorganizes around topographical nanofeatures under conditions of low and high tension
